Reaction: AH2 (MNXM1105763) + formaldehyde (MNXM1364673) = A (MNXM35) + methanol (MNXM729799)
Not balanced or not checked.

The same reaction in each source database:
- Rhea: methanol + A = formaldehyde + AH2

Names: methanol dehydrogenase (nicotinoprotein)
EC numbers: 1.1.99.37 (methanol dehydrogenase (nicotinoprotein))
Source identifiers: Rhea 33571
MetaNetX MNXR166893
